MNXR164568: reaction in the MetaNetX namespace

Reaction: 8beta-hydroxygermacra-1(10),4,11(13)-trien-12-oate (MNXM147885) + H(+) (MNXM1) = inunolide (MNXM746732) + H2O (WATER)
Mass and charge balanced.
Compounds:
- 8beta-hydroxygermacra-1(10),4,11(13)-trien-12-oate (MNXM147885; chebi:142464), C15H21O3, charge -1, SMILES C=C(C(=O)[O-])[C@H]1C/C=C(\C)CC/C=C(\C)C[C@H]1O
- H(+) (MNXM1; mnx:PROTON), H, charge 1, SMILES [H+]
- inunolide (MNXM746732; chebi:142465), C15H20O2, charge 0, SMILES C=C1C(=O)O[C@@H]2C/C(C)=C/CC/C(C)=C/C[C@H]12
- H2O (WATER; mnx:WATER), H2O, charge 0, SMILES [H]O[H]

The same reaction in each source database:
- MetaCyc RXN-20055: 8beta-hydroxy-germacra-1(10),4,11(13)-trien-12-oate + H+ => inunolide + H2O
